metabotropic glutamate receptor 8
KEGG ortholog K04610
Symbol: GRM8

[Pathways]
- Phospholipase D signaling pathway (map04072)
- Neuroactive ligand-receptor interaction (map04080)
- Neuroactive ligand signaling (map04082)
- Glutamatergic synapse (map04724)

[Functional classification]
- KEGG Orthology (KO) > Brite Hierarchies > Protein families: metabolism > Protein phosphatases and associated proteins
- KEGG Orthology (KO) > Brite Hierarchies > Protein families: signaling and cellular processes > G protein-coupled receptors
- Protein phosphatases and associated proteins > Protein serine/threonine phosphatases > Phosphoprotein phosphatases (PPPs) > Protein phosphatase-1 > PP1-interacting proteins (PIPs)
- G protein-coupled receptors > Metabotropic glutamate receptor family > Glutamate (metabotropic)

[Genes in model organisms]
- Homo sapiens (human): GRM8
- Mus musculus (house mouse): Grm8
- Rattus norvegicus (rat): Grm8
- Danio rerio (zebrafish): grm8b, grm8a

[Cross-references]
- GO: 0001642

[References]
- Scherer SW et al. The human metabotropic glutamate receptor 8 (GRM8) gene: a disproportionately large gene located at 7q31.3-q32.1. Genomics 44:232-6 (1997) PMID:9299241
